Benzoates
Homo sapiens, Comparative Toxicogenomics Database, MeSH D001565

Benzoates analog results in decreased expression of mRNA:
- AHCY, AHR, ALCAM, ANXA4, BCL2, BMP2, CAPG, CASP3, CCND2, CCND3, CCNE1, CD81, CDC42SE2, CDC6, CYFIP1, DCPS, DHRS3, ECM1, EEF1AKMT1, ETV4, FGL2, GALM, GBP4, GPX4, GSTO1, HK2, IFITM3, IL10RA, IL4R, IRF4, IRF8, ITGA6, LIF, MAPKAPK2, MYC, NCS1, NOP2, ODC1, PHLDA1, PHTF2, PIM1, PNP, PTRH2, PUS1, SLC39A8, SPRED2, TGM2, TIAM1, TNFRSF1B, TNFRSF21, UCK2, UMPS (PMID 29472718)

Benzoates analog results in increased expression of mRNA:
- BATF3, CD48, CISH, CKAP4, CSF1, CST7, CTSZ, CXCL10, DENND5A, EMP1, FAH, GABARAPL1, GADD45B, IFNGR1, IL2RB, KLF6, MAP3K8, MXD1, NCOA3, NDRG1, NFIL3, NFKBIZ, P2RX4, P4HA1, PLIN2, PLSCR1, PRNP, PTCH1, RABGAP1L, RHOH, RRAGD, SH3BGRL2, SLC1A5, SLC2A3, SMPDL3A, SNX9, SOCS2, SWAP70, SYT11, TRAF1, TTC39B, XBP1 (PMID 29472718)

Benzoates analog affects the expression of mRNA:
- CD44, MYO1C, RGS16, ST3GAL4 (PMID 29472718)

Benzoates analog results in decreased expression of protein:
- MKI67, PDGFRB (PMID 29472718)

Benzoates analog results in increased expression of protein modified form:
- CASP3 (PMID 29472718)

Benzoates results in increased activity of protein:
- ESR1 (PMID 16756374)

Benzoates analog results in increased cleavage of protein:
- PARP1 (PMID 29472718)

Interactions in context:
- FLT3 protein mutant form results in increased susceptibility to Benzoates analog (PMID 29472718)
- Benzoates analog binds to and results in decreased activity of GRIK1 protein (PMID 14667236)
- Benzoates analog binds to and results in decreased activity of GRIK2 protein (PMID 14667236)
- Benzoates analog inhibits the reaction [IL6 protein results in increased activity of STAT3 protein] (PMID 29472718)
- Benzoates analog binds to and results in decreased phosphorylation of STAT5B protein (PMID 29472718)

Effects on cell and tissue processes:
- [Benzoates results in increased histamine secretion mediated by IgE immunoglobulin] which results in increased secretion of Histamine, in Basophils (PMID 24153330)
- Benzoates analog results in increased negative regulation of cell population proliferation, in Myeloid Cells, Tumor Cells, Cultured (PMID 29472718)
- [Benzoates analog results in increased susceptibility to 6-chloro-2,3,4,9-tetrahydro-1H-carbazole-1-carboxamide] which results in increased negative regulation of cell population proliferation, in Myeloid Cells, Cell Line, Tumor (PMID 29472718)
- [Benzoates analog results in increased susceptibility to alpha-cyano-(3,4-dihydroxy)-N-benzylcinnamide] which results in increased negative regulation of cell population proliferation, in Myeloid Cells, Cell Line, Tumor (PMID 29472718)
- [Benzoates analog results in increased susceptibility to bafetinib] which results in increased negative regulation of cell population proliferation, in Myeloid Cells, Cell Line, Tumor (PMID 29472718)
- [Benzoates analog results in increased susceptibility to CGK 733] which results in increased negative regulation of cell population proliferation, in Myeloid Cells, Cell Line, Tumor (PMID 29472718)
- [Benzoates analog results in increased susceptibility to Dasatinib] which results in increased negative regulation of cell population proliferation, in Myeloid Cells, Cell Line, Tumor (PMID 29472718)
- [Benzoates analog results in increased susceptibility to Donepezil] which results in increased negative regulation of cell population proliferation, in Myeloid Cells, Cell Line, Tumor (PMID 29472718)
- [Benzoates analog results in increased susceptibility to fasudil] which results in increased negative regulation of cell population proliferation, in Myeloid Cells, Cell Line, Tumor (PMID 29472718)
- [Benzoates analog results in increased susceptibility to garcinol] which results in increased negative regulation of cell population proliferation, in Myeloid Cells, Cell Line, Tumor (PMID 29472718)
- [Benzoates analog results in increased susceptibility to Imatinib Mesylate] which results in increased negative regulation of cell population proliferation, in Myeloid Cells, Cell Line, Tumor (PMID 29472718)
- [Benzoates analog results in increased susceptibility to indole-3-carbinol] which results in increased negative regulation of cell population proliferation, in Myeloid Cells, Cell Line, Tumor (PMID 29472718)
- [Benzoates analog results in increased susceptibility to KN 62] which results in increased negative regulation of cell population proliferation, in Myeloid Cells, Cell Line, Tumor (PMID 29472718)
- [Benzoates analog results in increased susceptibility to Lapatinib] which results in increased negative regulation of cell population proliferation, in Myeloid Cells, Cell Line, Tumor (PMID 29472718)
- [Benzoates analog results in increased susceptibility to OICR-9429] which results in increased negative regulation of cell population proliferation, in Myeloid Cells, Cell Line, Tumor (PMID 29472718)
- [Benzoates analog results in increased susceptibility to pazopanib] which results in increased negative regulation of cell population proliferation, in Myeloid Cells, Cell Line, Tumor (PMID 29472718)
- [Benzoates analog results in increased susceptibility to PQ 401] which results in increased negative regulation of cell population proliferation, in Myeloid Cells, Cell Line, Tumor (PMID 29472718)
- [Benzoates analog results in increased susceptibility to ruxolitinib] which results in increased negative regulation of cell population proliferation, in Myeloid Cells, Cell Line, Tumor (PMID 29472718)
- [Benzoates analog results in increased susceptibility to SB 239063] which results in increased negative regulation of cell population proliferation, in Myeloid Cells, Cell Line, Tumor (PMID 29472718)
- [Benzoates analog results in increased susceptibility to SCH 51344] which results in increased negative regulation of cell population proliferation, in Myeloid Cells, Cell Line, Tumor (PMID 29472718)
- [Benzoates analog results in increased susceptibility to sinefungin] which results in increased negative regulation of cell population proliferation, in Myeloid Cells, Cell Line, Tumor (PMID 29472718)
- [Benzoates analog results in increased susceptibility to Tacrolimus] which results in increased negative regulation of cell population proliferation, in Myeloid Cells, Cell Line, Tumor (PMID 29472718)
- [Benzoates analog results in increased susceptibility to tubacin] which results in increased negative regulation of cell population proliferation, in Myeloid Cells, Cell Line, Tumor (PMID 29472718)
- [Benzoates analog results in increased susceptibility to veliparib] which results in increased negative regulation of cell population proliferation, in Myeloid Cells, Cell Line, Tumor (PMID 29472718)
- [Benzoates analog results in increased susceptibility to vesamicol] which results in increased negative regulation of cell population proliferation, in Myeloid Cells, Cell Line, Tumor (PMID 29472718)
- Benzoates analog results in increased negative regulation of tyrosine phosphorylation of STAT protein, in Myeloid Cells, Tumor Cells, Cultured (PMID 29472718)
- Benzoates analog results in increased positive regulation of apoptotic process, in Myeloid Cells, Cell Line, Tumor (PMID 29472718)
- Benzoates analog results in increased positive regulation of apoptotic process, in Myeloid Cells, Tumor Cells, Cultured (PMID 29472718)
- Benzoates analog results in increased positive regulation of cysteine-type endopeptidase activity involved in execution phase of apoptosis, in Myeloid Cells, Cell Line, Tumor (PMID 29472718)
- Benzoates analog results in increased regulation of cell cycle, in Myeloid Cells, Cell Line, Tumor (PMID 29472718)
